Pathway: GMP biosynthesis
Organism: Campylobacter jejuni subsp. doylei (strain ATCC BAA-1458 / RM4099 / 269.97)

Class: Purine metabolism

Sub-pathway: GMP from XMP (L-Gln route)
Step 1 of 1: GMP synthase [glutamine-hydrolyzing], gene guaA (JJD26997_0477), UniProt A7H2D2, EC 6.3.5.2
  XMP + L-glutamine + ATP + H2O = GMP + L-glutamate + AMP + diphosphate + 2 H(+) [RHEA:11680]
  Evidence for the pathway: by sequence model
